Necuparanib sodium (USAN)
KEGG drug D11765

[Efficacy]
- Antineoplastic, Heparanase inhibitor

[Targets]
- HPSE

[Pathways of the targets]
- Proteoglycans in cancer (hsa05205)

[Classification]
- Target-based classification of drugs > Enzymes > Hydrolases (EC3) > Glycosidases > HPSE

[Comment]
- Chemical structure group: DG03098

[Cross-references]
- CAS: 936084-30-9
- PubChem: 405226631
